oroxindin (cpd23553) in ModelSEED biochemistry

formula C22H19O11, charge -1, mass 460.0; SMILES COc1c(O[C@@H]2O[C@H](C(=O)[O-])[C@@H](O)[C@H](O)[C@H]2O)cc(O)c2c(=O)cc(-c3ccccc3)oc12; InChIKey LNOHXHDWGCMVCO-NTKSAMNMSA-M

Synonyms: 5,7-dihydroxy-8-methoxyflavone 7-O-beta-D-glucuronate; 5-hydroxy-8-methoxy-4-oxo-2-phenyl-4H-chromen-7-yl beta-D-glucopyranosiduronate; wogonin 7-O-beta-D-glucuronate; wogonin-7-O-beta-D-glucuronide

MetaCyc CPD-12728; ChEBI 61285

Formed in:
- UDPglucuronate + Wogonin <=> UDP + H+ + oroxindin (rxn47969)
Consumed in:
- H2O + oroxindin <=> Glucuronate + Wogonin (rxn41823, EC 3.2.1.167)